Gnl3 (MGI:MGI:1353651)
GO-CAM causal activity model. Organism: Mus musculus.

Annotated activities:
- Gnl3 has GTP binding [PMID 17158916]
- Gnl3 has protein binding; input Rsl1d1 [PMID 17158916]
Other statements:
- Gnl3 (located in nucleolus) [PMID 12464630]
- Gnl3 (located in nucleoplasm) [PMID 17158916]